References for The Mechanosensitive Fluorinated Amphiphilic Cyclophane Potassium Channel (FAC-KCh) Family (TC 1.D.190)
============================================================

Sato, K., R. Sasaki, R. Matsuda, M. Nakagawa, T. Ekimoto, T. Yamane, M. Ikeguchi, K.V. Tabata, H. Noji, and K. Kinbara. (2022). Supramolecular Mechanosensitive Potassium Channel Formed by Fluorinated Amphiphilic Cyclophane. J. Am. Chem. Soc. 144: 11802-11809.